INPP5K (Homo sapiens): relations recorded in Comparative Toxicogenomics Database
Gene-to-gene relations here were derived automatically, often by joining two papers through a shared chemical. They need not mean that one gene acts on the other.

INPP5K has its expression controlled by NUS1 [PMID 33812996]; PPARA [PMID 19710929].
INPP5K is affected by 2-palmitoylglycerol [PMID 37199045]; Chitosamine [PMID 33812996]; Glucosamine [PMID 33812996]; Selenium [PMID 19244175]; Vitamin E [PMID 19244175]; bisphenol A [PMID 34186270]; cadmium atom [PMID 23369406]; doxorubicin [PMID 29803840]; exemestane [PMID 17254854]; ivermectin [PMID 32959892]; ozone [PMID 35430440]; pirinixic acid [PMID 19710929]; sunitinib [PMID 31533062]; trichostatin A [PMID 28542535]; urethane [PMID 28818685]; valproic acid [PMID 25979313, 29154799].